glycosyltransferase
KEGG ortholog K21187
Symbol: sgcA6
EC: 2.4.1.-

Pathways
  Biosynthesis of enediyne antibiotics (map01059)

Functional classification
  KEGG Orthology (KO) > Brite Hierarchies > Protein families: metabolism > Polyketide biosynthesis proteins
  Polyketide biosynthesis proteins > Polyketide tailoring proteins > Glycosyltransferase

Cross-references
  COG: COG1819
  CAZy: GT1

References
  Liu W et al. Biosynthesis of the enediyne antitumor antibiotic C-1027. Science 297:1170-3 (2002) doi:10.1126/science.1072110
